Automatic matches of the figure's words to Homo sapiens gene names (unchecked): GPX2, LDHA, IMMT, LDHC, SLC2A5, GPX1, GPX6, GPX8, GPX4, GPX7, SLC16A3, LDHB, GPX3, GPX5, PHGDH

Caption: A) The schema depicts the connections among the biochemical pathways for glutathione cycle, hexose monophosphate shunt (hmp), glycolysis, tricarboxylic acid cycle (TCA cycle), and the respiratory chain. Enzymes (PGDH, GPX4, LDH), transporters (SLC gene products), metabolites (glutamine, glutamate) and complexes (I and IV of the respiratory chain) upregulated by osteopontin-c are consistent with a metabolic shift toward increased mitochondrial respiratory chain activity. The genes and complexes upregulated by osteopontin-c are highlighted in red boxes. Evidence comes from this study, , and searches in Oncomine. ketoglut = ketoglutarate. B) The pathway shows the mode of glycerol utilization via the glycerol phosphate shuttle, which is supported by the biological effects of exogenous glycerol, and the upregulation of an enzyme (G3PDH) and a transporter (aquaporin). Like pathway A), the glycerol phosphate shuttle activates the mitochondrial respiratory chain. C) The upregulation of creatine is required for ATP regulation. Creatine is produced from serine via glycine. The depletion of available serine in this process blocks the ethanolamine (Etn) and choline (Cho) pathways (dashed arrows), thus leading to a build-up of phosphoethanolamine and phosphocholine (grey arrows). Metabolites upregulated according to NMR analysis are highlighted in red boxes. Ptd = phosphatidyl.
Paper: Energy Metabolism during Anchorage-Independence. Induction by Osteopontin-c. Zhanquan Shi, et al. PLoS One. 2014;9(8):e105675. PMC4144875, Figure 6
Pathway figure: Energy Metabolism during Anchorage-Independence. Induction by Osteopontin-c
